MIR137 (microRNA 137)
Signalling relations curated in SPIKE. Organism: Homo sapiens.

Downstream: MIR137 inhibits (-) CDK6 [Kozaki 2008, PMID 18381414]
Downstream: MIR137 inhibits (-) MITF [Bemis 2008, PMID 18316599]
Downstream: MIR137 inhibits (-) E2F6. Western blot [Kozaki 2008, PMID 18381414]
Downstream: MIR137 inhibits (-) NCOA2. Western blot [Kozaki 2008, PMID 18381414]